Protein lipoylation via endogenous pathway in Nitratidesulfovibrio vulgaris (strain ATCC 29579 / DSM 644 / CCUG 34227 / NCIMB 8303 / VKM B-1760 / Hildenborough) (Desulfovibrio vulgaris)

Class: Protein modification

Sub-pathway: protein N(6)-(lipoyl)lysine from octanoyl-[acyl-carrier-protein]
Step 1 of 2: Octanoyltransferase, gene lipB (DVU_0906), UniProt Q72DM3, EC 2.3.1.181
  octanoyl-[ACP] + L-lysyl-[protein] = N(6)-octanoyl-L-lysyl-[protein] + holo-[ACP] + H(+) [RHEA:17665]
  Location: Cytoplasm
  Function: Catalyzes the transfer of endogenously produced octanoic acid from octanoyl-acyl-carrier-protein onto the lipoyl domains of lipoate-dependent enzymes. Lipoyl-ACP can also act as a substrate although octanoyl-ACP is likely to be the physiological substrate.
  Evidence for the pathway: by sequence model
Step 2 of 2: Lipoyl synthase, gene lipA (DVU_0905), UniProt Q72DM4, EC 2.8.1.8
  [[Fe-S] cluster scaffold protein carrying a second [4Fe-4S](2+) cluster] + N(6)-octanoyl-L-lysyl-[protein] + 2 oxidized [2Fe-2S]-[ferredoxin] + 2 S-adenosyl-L-methionine + 4 H(+) = [[Fe-S] cluster scaffold protein] + N(6)-[(R)-dihydrolipoyl]-L-lysyl-[protein] + 4 Fe(3+) + 2 hydrogen sulfide + 2 5'-deoxyadenosine + 2 L-methionine + 2 reduced [2Fe-2S]-[ferredoxin] [RHEA:16585]
  Cofactors: [4Fe-4S] cluster
  Location: Cytoplasm
  Function: Catalyzes the radical-mediated insertion of two sulfur atoms into the C-6 and C-8 positions of the octanoyl moiety bound to the lipoyl domains of lipoate-dependent enzymes, thereby converting the octanoylated domains into lipoylated derivatives.
  Evidence for the pathway: by sequence model
